Pathway figure: Glucose promotes tumor growth by activating lipid synthesis and uptake upon N-glycosylation of SCAP
Paper: SCAP links glucose to lipid metabolism in cancer cells. Deliang Guo. Mol Cell Oncol. 2016 Mar;3(2):e1132120. PMC4822554, F1
Candidate Homo sapiens genes, from OCR of the figure and alias matching: EGFR, SCAP, LDLR

Caption: Glucose promotes tumor growth by activating lipid synthesis and uptake upon N-glycosylation of SCAP. Glucose-mediated N-glycosylation of SCAP promotes the trafficking of SCAP/SREBP from the ER to the Golgi, leading to subsequent SREBP activation. SREBP acts as a transcription factor to enhance the expression of lipogenesis genes and LDLR, thereby increasing levels of cellular lipids to support tumor growth. Oncogenic EGFR/PI3K/Akt signaling upregulates the glucose uptake-SCAP N-glycosylation-SREBP activation pathway to promote tumor growth. EGFR, epidermal growth factor receptor; ER, endoplasmic reticulum; LDLR, low-density lipoprotein receptor; PI3K, phosphoinositide 3-kinase; UDP-GlcNAc, uridine diphosphate (UDP)-N-acetylglucosamine (GlcNAc); TCA, tricarboxylic acid.
